# DVU2114 regulon

Organism: Desulfovibrio desulfuricans G20
Source: RegPrecise 3
Regulator type: Transcription factor
Size: 28 genes in 2 operons
Method: comparative genomics reconstruction; positions are relative to the first gene's start codon

Regulated operons:
Operon Dde_2357-Dde_2358-Dde_2359-cpaC-Dde_2361-Dde_2362-cpaF-Dde_2364-Dde_2365-Dde_2366-Dde_2367-Dde_2368-Dde_2369-Dde_2370
  Sites: CATCTATTTTTTTTAGACT at -289 (score 4.9); GGTCTATAAATTTTAGATA at -219 (score 5.3)
  Dde_2357: Flp pilus assembly protein, pilin Flp
  Dde_2358: Type IV prepilin peptidase TadV/CpaA
  Dde_2359: Flp pilus assembly protein RcpC/CpaB
  cpaC (Dde_2360): Type II/IV secretion system secretin RcpA/CpaC, associated with Flp pilus assembly
  Dde_2361: hypothetical protein
  Dde_2362: Type II/IV secretion system ATPase TadZ/CpaE, associated with Flp pilus assembly
  cpaF (Dde_2363): Type II/IV secretion system ATP hydrolase TadA/VirB11/CpaF, TadA subfamily
  Dde_2364: Flp pilus assembly protein TadB
  Dde_2365: Type II/IV secretion system protein TadC, associated with Flp pilus assembly
  Dde_2366: Flp pilus assembly protein TadD, contains TPR repeat
  Dde_2367: hypothetical protein
  Dde_2368: Von Willebrand factor type A domain protein, associated with Flp pilus assembly
  Dde_2369: Similar to TadZ/CpaE, associated with Flp pilus assembly
  Dde_2370: sensory box histidine kinase/response regulator
Operon Dde_2357-Dde_2358-Dde_2359-cpaC-Dde_2361-Dde_2362-Dde_2363-Dde_2364-Dde_2365-Dde_2366-Dde_2367-Dde_2368-Dde_2369-Dde_2370
  Sites: CATCTATTTTTTTTAGACT at -289 (score 4.9); GGTCTATAAATTTTAGATA at -219 (score 5.3)
  Dde_2357: Flp pilus assembly protein, pilin Flp
  Dde_2358: Type IV prepilin peptidase TadV/CpaA
  Dde_2359: Flp pilus assembly protein RcpC/CpaB
  cpaC (Dde_2360): Type II/IV secretion system secretin RcpA/CpaC, associated with Flp pilus assembly
  Dde_2361: hypothetical protein
  Dde_2362: Type II/IV secretion system ATPase TadZ/CpaE, associated with Flp pilus assembly
  Dde_2363: Type II/IV secretion system ATP hydrolase TadA/VirB11/CpaF, TadA subfamily
  Dde_2364: Flp pilus assembly protein TadB
  Dde_2365: Type II/IV secretion system protein TadC, associated with Flp pilus assembly
  Dde_2366: Flp pilus assembly protein TadD, contains TPR repeat
  Dde_2367: hypothetical protein
  Dde_2368: Von Willebrand factor type A domain protein, associated with Flp pilus assembly
  Dde_2369: Similar to TadZ/CpaE, associated with Flp pilus assembly
  Dde_2370: PAS/PAC sensor hybrid histidine kinase

Regulator family: Fis
Regulator locus tag: Dde_2355
Regulog: DVU2114 - Desulfovibrionales
